Pathway: L-isoleucine biosynthesis
Organism: Lysinibacillus sphaericus (strain C3-41)

Class: Amino-acid biosynthesis

Sub-pathway: L-isoleucine from 2-oxobutanoate
Step 2 of 4: Ketol-acid reductoisomerase (NADP(+)), gene ilvC (Bsph_3387), UniProt B1HR99, EC 1.1.1.86
  (2R)-2,3-dihydroxy-3-methylbutanoate + NADP(+) = (2S)-2-acetolactate + NADPH + H(+) [RHEA:22068]
  (2R,3R)-2,3-dihydroxy-3-methylpentanoate + NADP(+) = (S)-2-ethyl-2-hydroxy-3-oxobutanoate + NADPH + H(+) [RHEA:13493]
  Cofactors: Mg(2+)
  Evidence for the pathway: by sequence model
